ath-miR837-3p
Arabidopsis thaliana, miRTarBase

Repressed targets (1):
- AT5G08415, Radical SAM superfamily protein: Degradome (Functional MTI (Weak)), PMID 18472421
